UDP-N-acetyl-alpha-D-glucosamine biosynthesis in Enterococcus faecalis (strain ATCC 700802 / V583)

Class: Nucleotide-sugar biosynthesis

Sub-pathway: N-acetyl-alpha-D-glucosamine 1-phosphate from alpha-D-glucosamine 6-phosphate (route II)
Step 2 of 2: Bifunctional protein GlmU, gene glmU (EF_0059), UniProt Q839U1, EC 2.7.7.23, 2.3.1.157
  alpha-D-glucosamine 1-phosphate + acetyl-CoA = N-acetyl-alpha-D-glucosamine 1-phosphate + CoA + H(+) [RHEA:13725]
  N-acetyl-alpha-D-glucosamine 1-phosphate + UTP + H(+) = UDP-N-acetyl-alpha-D-glucosamine + diphosphate [RHEA:13509]
  Cofactors: Mg(2+)
  Location: Cytoplasm
  Evidence for the pathway: by sequence model

Sub-pathway: UDP-N-acetyl-alpha-D-glucosamine from N-acetyl-alpha-D-glucosamine 1-phosphate
Step 1 of 1: Bifunctional protein GlmU, gene glmU (EF_0059), UniProt Q839U1, EC 2.7.7.23, 2.3.1.157
  alpha-D-glucosamine 1-phosphate + acetyl-CoA = N-acetyl-alpha-D-glucosamine 1-phosphate + CoA + H(+) [RHEA:13725]
  N-acetyl-alpha-D-glucosamine 1-phosphate + UTP + H(+) = UDP-N-acetyl-alpha-D-glucosamine + diphosphate [RHEA:13509]
  Cofactors: Mg(2+)
  Location: Cytoplasm
  Evidence for the pathway: by sequence model
